Pathway figure: Schematic illustration of (A) the synthesis procedure of pyridyldisulfanyl-functionalized POSS (POSS-PDS)
Paper: Self-Assembly and Applications of Amphiphilic Hybrid POSS Copolymers. Hong Chi, et al. Molecules. 2018 Oct;23(10):2481. PMC6222655, F12

Caption: Schematic illustration of (A) the synthesis procedure of pyridyldisulfanyl-functionalized POSS (POSS-PDS). (B) Self-assembly of SP-DTX nanoparticles from amphiphilic star-shaped POSS-based conjugates. (C) Tumor accumulation and intracellular trafficking pathway of SP-DTX nanoparticles. SPDP represents for N-succinimidyl 3-(2-pyridyldithio) propionate. Reprinted with permission from []. Copyright (2016) American Chemical Society.
